Pathway: L-threonine biosynthesis
Organism: Burkholderia thailandensis (strain ATCC 700388 / DSM 13276 / CCUG 48851 / CIP 106301 / E264)

Class: Amino-acid biosynthesis

Sub-pathway: L-threonine from L-aspartate
Step 4 of 5: Homoserine kinase, gene thrB (BTH_II0600), UniProt Q2T7P9, EC 2.7.1.39
  L-homoserine + ATP = O-phospho-L-homoserine + ADP + H(+) [RHEA:13985]
  Evidence for the pathway: by sequence model
